plasma membrane fusion protein PRM1
KEGG ortholog K28912
Symbol: PRM1
